Organism: Shigella flexneri

Member: Phosphomethylpyrimidine synthase, gene thiC (SF4066), UniProt Q83PB8, EC 4.1.99.17
  5-amino-1-(5-phospho-beta-D-ribosyl)imidazole + S-adenosyl-L-methionine = 4-amino-2-methyl-5-(phosphooxymethyl)pyrimidine + CO + 5'-deoxyadenosine + formate + L-methionine + 3 H(+) [RHEA:24840]
  Cofactors: [4Fe-4S] cluster
  Function: Catalyzes the synthesis of the hydroxymethylpyrimidine phosphate (HMP-P) moiety of thiamine from aminoimidazole ribotide (AIR) in a radical S-adenosyl-L-methionine (SAM)-dependent reaction.
  Evidence for the pathway: by sequence model
Member: Thiazole synthase, gene thiG (SF4063), UniProt Q83PC0, EC 2.8.1.10
  [ThiS sulfur-carrier protein]-C-terminal-Gly-aminoethanethioate + 2-iminoacetate + 1-deoxy-D-xylulose 5-phosphate = [ThiS sulfur-carrier protein]-C-terminal Gly-Gly + 2-[(2R,5Z)-2-carboxy-4-methylthiazol-5(2H)-ylidene]ethyl phosphate + 2 H2O + H(+) [RHEA:26297]
  Location: Cytoplasm
  Evidence for the pathway: by sequence model
Member: tRNA sulfurtransferase, gene thiI (SF0360), UniProt Q83SG1, EC 2.8.1.4
  [ThiI sulfur-carrier protein]-S-sulfanyl-L-cysteine + a uridine in tRNA + 2 reduced [2Fe-2S]-[ferredoxin] + ATP + H(+) = [ThiI sulfur-carrier protein]-L-cysteine + a 4-thiouridine in tRNA + 2 oxidized [2Fe-2S]-[ferredoxin] + AMP + diphosphate [RHEA:24176]
  [ThiS sulfur-carrier protein]-C-terminal Gly-Gly-AMP + S-sulfanyl-L-cysteinyl-[cysteine desulfurase] + AH2 = [ThiS sulfur-carrier protein]-C-terminal-Gly-aminoethanethioate + L-cysteinyl-[cysteine desulfurase] + A + AMP + 2 H(+) [RHEA:43340]
  Location: Cytoplasm
  Function: Catalyzes the ATP-dependent transfer of a sulfur to tRNA to produce 4-thiouridine in position 8 of tRNAs, which functions as a near-UV photosensor. Also catalyzes the transfer of sulfur to the sulfur carrier protein ThiS, forming ThiS-thiocarboxylate. This is a step in the synthesis of thiazole, in the thiamine biosynthesis pathway. The sulfur is donated as persulfide by IscS.
  Evidence for the pathway: by sequence model

Sub-pathway: 4-methyl-5-(2-phosphoethyl)-thiazole from 5-(2-hydroxyethyl)-4-methylthiazole
Step 1 of 1: Hydroxyethylthiazole kinase, gene thiM (SF2166), UniProt Q83KH2, EC 2.7.1.50
  5-(2-hydroxyethyl)-4-methylthiazole + ATP = 4-methyl-5-(2-phosphooxyethyl)-thiazole + ADP + H(+) [RHEA:24212]
  Cofactors: Mg(2+)
  Evidence for the pathway: by sequence model

Sub-pathway: thiamine phosphate from 4-amino-2-methyl-5-diphosphomethylpyrimidine and 4-methyl-5-(2-phosphoethyl)-thiazole
Step 1 of 1: Thiamine-phosphate synthase, gene thiE (SF4065), UniProt Q83PB9, EC 2.5.1.3
  2-[(2R,5Z)-2-carboxy-4-methylthiazol-5(2H)-ylidene]ethyl phosphate + 4-amino-2-methyl-5-(diphosphooxymethyl)pyrimidine + 2 H(+) = thiamine phosphate + CO2 + diphosphate [RHEA:47844]
  2-(2-carboxy-4-methylthiazol-5-yl)ethyl phosphate + 4-amino-2-methyl-5-(diphosphooxymethyl)pyrimidine + 2 H(+) = thiamine phosphate + CO2 + diphosphate [RHEA:47848]
  4-methyl-5-(2-phosphooxyethyl)-thiazole + 4-amino-2-methyl-5-(diphosphooxymethyl)pyrimidine + H(+) = thiamine phosphate + diphosphate [RHEA:22328]
  Cofactors: Mg(2+)
  Function: Condenses 4-methyl-5-(beta-hydroxyethyl)thiazole monophosphate (THZ-P) and 2-methyl-4-amino-5-hydroxymethyl pyrimidine pyrophosphate (HMP-PP) to form thiamine monophosphate (TMP).
  Evidence for the pathway: by sequence model

Sub-pathway: thiamine phosphate from thiamine
Step 1 of 1: Thiamine kinase, gene thiK (SF1110), UniProt Q83LH9, EC 2.7.1.89
  thiamine + ATP => thiamine phosphate + ADP + H(+) [RHEA:12012]
  Function: Catalyzes the ATP-dependent phosphorylation of thiamine to thiamine phosphate. Is involved in thiamine salvage.
  Evidence for the pathway: by sequence model

Pathway: thiamine diphosphate biosynthesis (cofactor biosynthesis) in Shigella flexneri.
